EC 1.14.15.42: L-tyrosine 3-nitrase

Reaction catalysed:
- L-Met-L-Arg-L-Tyr-L-Leu-L-His + nitric oxide + reduced [2Fe-2S]-[ferredoxin] + O2 = L-Met-L-Arg-(3-NO2)-L-Tyr-L-Leu-L-His + oxidized [2Fe-2S]-[ferredoxin] + H2O
Other names: 3-nitro-tyrosine synthase
Comments:
- A cytochrome P450 (heme-thiolate) enzyme characterized from the bacterium Streptomyces atratus.
- The enzyme participates in biosynthesis of rufomycins, circular heptapeptides with anti-mycobacterial activity.
- The enzyme requires ferredoxin as its electron donor and catalyzes a reaction in which nitric oxide is oxidized to a nitro group and inserted into L-tyrosine present in the ribosomally-synthesized peptide Met-Arg-Tyr-Leu-His. The L-tyrosine is nitrosylated at the 3 position.
Class: Oxidoreductases (EC 1.-.-.-) > Acting on paired donors, with incorporation or reduction of molecular oxygen. The oxygen incorporated need not be derived from O2 (EC 1.14.-.-) > With reduced iron-sulfur protein as one donor, and incorporation of one atom of oxygen (EC 1.14.15.-)
Rhea reactions: L-Met-L-Arg-L-Tyr-L-Leu-L-His + nitric oxide + reduced [2Fe-2S]-[ferredoxin] + O2 = L-Met-L-Arg-(3-NO2)-L-Tyr-L-Leu-L-His + oxidized [2Fe-2S]-[ferredoxin] + H2O (RHEA:82107)
Cofactors recorded on its proteins: heme b (1)

Swiss-Prot proteins (1 in 1 organisms):
- Streptomyces atratus: rufO (A0A224AU14)
